Protein ubiquitination: steps and enzymes across species (part 2 of 7)

Class: Protein modification. Curated in 159 organisms.

- E3 ubiquitin-protein ligase BRE1-like 1 (EC 2.3.2.27), 3 proteins: S-ubiquitinyl-[E2 ubiquitin-conjugating enzyme]-L-cysteine + [acceptor protein]-L-lysine = [E2 ubiquitin-conjugating enzyme]-L-cysteine + N(6)-ubiquitinyl-[acceptor protein]-L-lysine.
- E3 ubiquitin-protein ligase BRE1-like 2 (EC 2.3.2.27), 3 proteins: S-ubiquitinyl-[E2 ubiquitin-conjugating enzyme]-L-cysteine + [acceptor protein]-L-lysine = [E2 ubiquitin-conjugating enzyme]-L-cysteine + N(6)-ubiquitinyl-[acceptor protein]-L-lysine.
- E3 ubiquitin-protein ligase makorin (EC 2.3.2.27), 3 proteins: S-ubiquitinyl-[E2 ubiquitin-conjugating enzyme]-L-cysteine + [acceptor protein]-L-lysine = [E2 ubiquitin-conjugating enzyme]-L-cysteine + N(6)-ubiquitinyl-[acceptor protein]-L-lysine.
- Ubiquitin-conjugating enzyme E2 7 (EC 2.3.2.23), 3 proteins: S-ubiquitinyl-[E1 ubiquitin-activating enzyme]-L-cysteine + [E2 ubiquitin-conjugating enzyme]-L-cysteine = [E1 ubiquitin-activating enzyme]-L-cysteine + S-ubiquitinyl-[E2 ubiquitin-conjugating enzyme]-L-cysteine.
- BTB/POZ domain and ankyrin repeat-containing protein NPR1, 3 proteins
- Probable E3 ubiquitin-protein ligase BAH1-like 1 (EC 2.3.2.27), 3 proteins: S-ubiquitinyl-[E2 ubiquitin-conjugating enzyme]-L-cysteine + [acceptor protein]-L-lysine = [E2 ubiquitin-conjugating enzyme]-L-cysteine + N(6)-ubiquitinyl-[acceptor protein]-L-lysine.
- E3 ubiquitin-protein ligase AMFR (EC 2.3.2.36), 3 proteins: [E2 ubiquitin-conjugating enzyme]-S-ubiquitinyl-L-cysteine + [acceptor protein]-L-cysteine = [E2 ubiquitin-conjugating enzyme]-L-cysteine + [acceptor protein]-S-ubiquitinyl-L-cysteine.
- E3 ubiquitin-protein ligase arih1 (EC 2.3.2.31), 3 proteins: [E2 ubiquitin-conjugating enzyme]-S-ubiquitinyl-L-cysteine + [acceptor protein]-L-lysine = [E2 ubiquitin-conjugating enzyme]-L-cysteine + [acceptor protein]-N(6)-ubiquitinyl-L-lysine.
- Transcription factor E4F1 (EC 2.3.2.27), 3 proteins: S-ubiquitinyl-[E2 ubiquitin-conjugating enzyme]-L-cysteine + [acceptor protein]-L-lysine = [E2 ubiquitin-conjugating enzyme]-L-cysteine + N(6)-ubiquitinyl-[acceptor protein]-L-lysine.
- F-box/LRR-repeat protein 7, 3 proteins
- BTB/POZ domain-containing protein KCTD6, 3 proteins
- E3 ubiquitin-protein ligase MARCHF4 (EC 2.3.2.27), 3 proteins: S-ubiquitinyl-[E2 ubiquitin-conjugating enzyme]-L-cysteine + [acceptor protein]-L-lysine = [E2 ubiquitin-conjugating enzyme]-L-cysteine + N(6)-ubiquitinyl-[acceptor protein]-L-lysine.
- E3 ubiquitin-protein ligase MYCBP2 (EC 2.3.2.33), 3 proteins: [E2 ubiquitin-conjugating enzyme]-S-ubiquitinyl-L-cysteine + [acceptor protein]-L-threonine = [E2 ubiquitin-conjugating enzyme]-L-cysteine + [acceptor protein]-3-O-ubiquitinyl-L-threonine.
- E3 ubiquitin-protein ligase RNF14 (EC 2.3.2.31), 3 proteins: [E2 ubiquitin-conjugating enzyme]-S-ubiquitinyl-L-cysteine + [acceptor protein]-L-lysine = [E2 ubiquitin-conjugating enzyme]-L-cysteine + [acceptor protein]-N(6)-ubiquitinyl-L-lysine.
- E3 ubiquitin-protein ligase rnf168 (EC 2.3.2.27), 3 proteins: S-ubiquitinyl-[E2 ubiquitin-conjugating enzyme]-L-cysteine + [acceptor protein]-L-lysine = [E2 ubiquitin-conjugating enzyme]-L-cysteine + N(6)-ubiquitinyl-[acceptor protein]-L-lysine.
- E3 ubiquitin-protein ligase synoviolin (EC 2.3.2.27), 3 proteins: S-ubiquitinyl-[E2 ubiquitin-conjugating enzyme]-L-cysteine + [acceptor protein]-L-lysine = [E2 ubiquitin-conjugating enzyme]-L-cysteine + N(6)-ubiquitinyl-[acceptor protein]-L-lysine.
- E3 ubiquitin-protein ligase ZNF598 (EC 2.3.2.27), 3 proteins: S-ubiquitinyl-[E2 ubiquitin-conjugating enzyme]-L-cysteine + [acceptor protein]-L-lysine = [E2 ubiquitin-conjugating enzyme]-L-cysteine + N(6)-ubiquitinyl-[acceptor protein]-L-lysine.
- Amyloid protein-binding protein 2, 3 proteins
- E3 ubiquitin-protein ligase ARIH1 (EC 2.3.2.31), 3 proteins: [E2 ubiquitin-conjugating enzyme]-S-ubiquitinyl-L-cysteine + [acceptor protein]-L-lysine = [E2 ubiquitin-conjugating enzyme]-L-cysteine + [acceptor protein]-N(6)-ubiquitinyl-L-lysine.
- Armadillo repeat-containing protein 5, 3 proteins
- Ankyrin repeat and SOCS box protein 14, 3 proteins
- Ankyrin repeat and SOCS box protein 15, 3 proteins
- Ankyrin repeat and SOCS box protein 3, 3 proteins
- Ankyrin repeat and SOCS box protein 6, 3 proteins
- Attractin, 3 proteins
- BTB/POZ domain-containing protein 1, 3 proteins
- E3 ubiquitin-protein ligase CBL (EC 2.3.2.27), 3 proteins: S-ubiquitinyl-[E2 ubiquitin-conjugating enzyme]-L-cysteine + [acceptor protein]-L-lysine = [E2 ubiquitin-conjugating enzyme]-L-cysteine + N(6)-ubiquitinyl-[acceptor protein]-L-lysine.
- Cell division cycle protein 16 homolog, 3 proteins
- DDB1- and CUL4-associated factor 6, 3 proteins
- E3 ubiquitin-protein ligase DTX1 (EC 2.3.2.27), 3 proteins: S-ubiquitinyl-[E2 ubiquitin-conjugating enzyme]-L-cysteine + [acceptor protein]-L-lysine = [E2 ubiquitin-conjugating enzyme]-L-cysteine + N(6)-ubiquitinyl-[acceptor protein]-L-lysine.
- E3 ubiquitin-protein ligase DTX3 (EC 2.3.2.27), 3 proteins: S-ubiquitinyl-[E2 ubiquitin-conjugating enzyme]-L-cysteine + [acceptor protein]-L-lysine = [E2 ubiquitin-conjugating enzyme]-L-cysteine + N(6)-ubiquitinyl-[acceptor protein]-L-lysine.
- DNA excision repair protein ERCC-8, 3 proteins
- F-box DNA helicase 1 (EC 5.6.2.4), 3 proteins: Couples ATP hydrolysis with the unwinding of duplex DNA by translocating in the 3'-5' direction.; ATP + H2O = ADP + phosphate + H(+)
- F-box/LRR-repeat protein 12, 3 proteins
- F-box and leucine-rich protein 22, 3 proteins
- F-box only protein 11, 3 proteins
- F-box only protein 2, 3 proteins
- F-box only protein 30, 3 proteins
- F-box only protein 4, 3 proteins
- F-box only protein 46, 3 proteins
- F-box/WD repeat-containing protein 5, 3 proteins
- F-box/WD repeat-containing protein 8, 3 proteins
- Probable E3 ubiquitin-protein ligase HECTD2 (EC 2.3.2.26), 3 proteins: S-ubiquitinyl-[E2 ubiquitin-conjugating enzyme]-L-cysteine + [acceptor protein]-L-lysine = [E2 ubiquitin-conjugating enzyme]-L-cysteine + N(6)-ubiquitinyl-[acceptor protein]-L-lysine.
- Probable E3 ubiquitin-protein ligase HERC4 (EC 2.3.2.26), 3 proteins: S-ubiquitinyl-[E2 ubiquitin-conjugating enzyme]-L-cysteine + [acceptor protein]-L-lysine = [E2 ubiquitin-conjugating enzyme]-L-cysteine + N(6)-ubiquitinyl-[acceptor protein]-L-lysine.
- DNA-dependent ATPase/E3 ubiquitin-protein ligase HLTF (EC 2.3.2.27, 3.6.4.-), 3 proteins: S-ubiquitinyl-[E2 ubiquitin-conjugating enzyme]-L-cysteine + [acceptor protein]-L-lysine = [E2 ubiquitin-conjugating enzyme]-L-cysteine + N(6)-ubiquitinyl-[acceptor protein]-L-lysine.; ATP + H2O = ADP + phosphate + H(+)
- E3 ubiquitin-protein ligase HUWE1 (EC 2.3.2.26), 3 proteins: S-ubiquitinyl-[E2 ubiquitin-conjugating enzyme]-L-cysteine + [acceptor protein]-L-lysine = [E2 ubiquitin-conjugating enzyme]-L-cysteine + N(6)-ubiquitinyl-[acceptor protein]-L-lysine.
- Kelch repeat and BTB domain-containing protein 2, 3 proteins
- BTB/POZ domain-containing adapter for CUL3-mediated RhoA degradation protein 3, 3 proteins
- BTB/POZ domain-containing protein KCTD11, 3 proteins
- BTB/POZ domain-containing adapter for CUL3-mediated RhoA degradation protein 1, 3 proteins
- Kelch-like protein 10, 3 proteins
- Kelch-like protein 17, 3 proteins
- Kelch-like protein 2, 3 proteins
- Kelch-like protein 8, 3 proteins
- Kelch-like protein 9, 3 proteins
- Leucine-zipper-like transcriptional regulator 1, 3 proteins
- E3 ubiquitin-protein ligase MARCHF11 (EC 2.3.2.27), 3 proteins: S-ubiquitinyl-[E2 ubiquitin-conjugating enzyme]-L-cysteine + [acceptor protein]-L-lysine = [E2 ubiquitin-conjugating enzyme]-L-cysteine + N(6)-ubiquitinyl-[acceptor protein]-L-lysine.
- E3 ubiquitin-protein ligase MARCHF6 (EC 2.3.2.27), 3 proteins: S-ubiquitinyl-[E2 ubiquitin-conjugating enzyme]-L-cysteine + [acceptor protein]-L-lysine = [E2 ubiquitin-conjugating enzyme]-L-cysteine + N(6)-ubiquitinyl-[acceptor protein]-L-lysine.
- E3 ubiquitin-protein ligase MGRN1 (EC 2.3.2.27), 3 proteins: S-ubiquitinyl-[E2 ubiquitin-conjugating enzyme]-L-cysteine + [acceptor protein]-L-lysine = [E2 ubiquitin-conjugating enzyme]-L-cysteine + N(6)-ubiquitinyl-[acceptor protein]-L-lysine.
- E3 ubiquitin-protein ligase makorin-1 (EC 2.3.2.27), 3 proteins: S-ubiquitinyl-[E2 ubiquitin-conjugating enzyme]-L-cysteine + [acceptor protein]-L-lysine = [E2 ubiquitin-conjugating enzyme]-L-cysteine + N(6)-ubiquitinyl-[acceptor protein]-L-lysine.
- E3 ubiquitin-protein ligase MSL2 (EC 2.3.2.27), 3 proteins: S-ubiquitinyl-[E2 ubiquitin-conjugating enzyme]-L-cysteine + [acceptor protein]-L-lysine = [E2 ubiquitin-conjugating enzyme]-L-cysteine + N(6)-ubiquitinyl-[acceptor protein]-L-lysine.
- Mitochondrial ubiquitin ligase activator of NFKB 1 (EC 2.3.2.27), 3 proteins: S-ubiquitinyl-[E2 ubiquitin-conjugating enzyme]-L-cysteine + [acceptor protein]-L-lysine = [E2 ubiquitin-conjugating enzyme]-L-cysteine + N(6)-ubiquitinyl-[acceptor protein]-L-lysine.
- E3 ubiquitin-protein ligase MYLIP (EC 2.3.2.27), 3 proteins: S-ubiquitinyl-[E2 ubiquitin-conjugating enzyme]-L-cysteine + [acceptor protein]-L-lysine = [E2 ubiquitin-conjugating enzyme]-L-cysteine + N(6)-ubiquitinyl-[acceptor protein]-L-lysine.
- E3 ubiquitin-protein ligase NEDD4 (EC 2.3.2.26), 3 proteins: S-ubiquitinyl-[E2 ubiquitin-conjugating enzyme]-L-cysteine + [acceptor protein]-L-lysine = [E2 ubiquitin-conjugating enzyme]-L-cysteine + N(6)-ubiquitinyl-[acceptor protein]-L-lysine.
- E3 ubiquitin-protein ligase NEURL3 (EC 2.3.2.27), 3 proteins: S-ubiquitinyl-[E2 ubiquitin-conjugating enzyme]-L-cysteine + [acceptor protein]-L-lysine = [E2 ubiquitin-conjugating enzyme]-L-cysteine + N(6)-ubiquitinyl-[acceptor protein]-L-lysine.
- E3 ubiquitin-protein ligase NHLRC1 (EC 2.3.2.27), 3 proteins: S-ubiquitinyl-[E2 ubiquitin-conjugating enzyme]-L-cysteine + [acceptor protein]-L-lysine = [E2 ubiquitin-conjugating enzyme]-L-cysteine + N(6)-ubiquitinyl-[acceptor protein]-L-lysine.
- E3 ubiquitin-protein ligase PDZRN3 (EC 2.3.2.27), 3 proteins: S-ubiquitinyl-[E2 ubiquitin-conjugating enzyme]-L-cysteine + [acceptor protein]-L-lysine = [E2 ubiquitin-conjugating enzyme]-L-cysteine + N(6)-ubiquitinyl-[acceptor protein]-L-lysine.
- E3 ubiquitin-protein ligase PHF7 (EC 2.3.2.27), 3 proteins: S-ubiquitinyl-[E2 ubiquitin-conjugating enzyme]-L-cysteine + [acceptor protein]-L-lysine = [E2 ubiquitin-conjugating enzyme]-L-cysteine + N(6)-ubiquitinyl-[acceptor protein]-L-lysine.
- E3 ubiquitin-protein ligase RBX1 (EC 2.3.2.27, 2.3.2.32), 3 proteins: S-ubiquitinyl-[E2 ubiquitin-conjugating enzyme]-L-cysteine + [acceptor protein]-L-lysine = [E2 ubiquitin-conjugating enzyme]-L-cysteine + N(6)-ubiquitinyl-[acceptor protein]-L-lysine.; S-[NEDD8-protein]-yl-[E2 NEDD8-conjugating enzyme]-L-cysteine + [cullin]-L-lysine = [E2 NEDD8-conjugating enzyme]-L-cysteine + N(6)-[NEDD8-protein]-yl-[cullin]-L-lysine.
- Roquin-1 (EC 2.3.2.27), 3 proteins: S-ubiquitinyl-[E2 ubiquitin-conjugating enzyme]-L-cysteine + [acceptor protein]-L-lysine = [E2 ubiquitin-conjugating enzyme]-L-cysteine + N(6)-ubiquitinyl-[acceptor protein]-L-lysine.
- E3 ubiquitin-protein ligase rififylin (EC 2.3.2.27), 3 proteins: S-ubiquitinyl-[E2 ubiquitin-conjugating enzyme]-L-cysteine + [acceptor protein]-L-lysine = [E2 ubiquitin-conjugating enzyme]-L-cysteine + N(6)-ubiquitinyl-[acceptor protein]-L-lysine.
- E3 ubiquitin-protein ligase RFWD3 (EC 2.3.2.27), 3 proteins: S-ubiquitinyl-[E2 ubiquitin-conjugating enzyme]-L-cysteine + [acceptor protein]-L-lysine = [E2 ubiquitin-conjugating enzyme]-L-cysteine + N(6)-ubiquitinyl-[acceptor protein]-L-lysine.
- E3 ubiquitin-protein ligase RNF103 (EC 2.3.2.27), 3 proteins: S-ubiquitinyl-[E2 ubiquitin-conjugating enzyme]-L-cysteine + [acceptor protein]-L-lysine = [E2 ubiquitin-conjugating enzyme]-L-cysteine + N(6)-ubiquitinyl-[acceptor protein]-L-lysine.
- E3 ubiquitin-protein ligase Arkadia (EC 2.3.2.27), 3 proteins: S-ubiquitinyl-[E2 ubiquitin-conjugating enzyme]-L-cysteine + [acceptor protein]-L-lysine = [E2 ubiquitin-conjugating enzyme]-L-cysteine + N(6)-ubiquitinyl-[acceptor protein]-L-lysine.
- E3 ubiquitin-protein ligase RNF125 (EC 2.3.2.27), 3 proteins: S-ubiquitinyl-[E2 ubiquitin-conjugating enzyme]-L-cysteine + [acceptor protein]-L-lysine = [E2 ubiquitin-conjugating enzyme]-L-cysteine + N(6)-ubiquitinyl-[acceptor protein]-L-lysine.
- E3 ubiquitin-protein ligase RNF130 (EC 2.3.2.27), 3 proteins: S-ubiquitinyl-[E2 ubiquitin-conjugating enzyme]-L-cysteine + [acceptor protein]-L-lysine = [E2 ubiquitin-conjugating enzyme]-L-cysteine + N(6)-ubiquitinyl-[acceptor protein]-L-lysine.
- E3 ubiquitin-protein ligase RNF135 (EC 2.3.2.27), 3 proteins: S-ubiquitinyl-[E2 ubiquitin-conjugating enzyme]-L-cysteine + [acceptor protein]-L-lysine = [E2 ubiquitin-conjugating enzyme]-L-cysteine + N(6)-ubiquitinyl-[acceptor protein]-L-lysine.
- E3 ubiquitin-protein ligase RNF139 (EC 2.3.2.27), 3 proteins: S-ubiquitinyl-[E2 ubiquitin-conjugating enzyme]-L-cysteine + [acceptor protein]-L-lysine = [E2 ubiquitin-conjugating enzyme]-L-cysteine + N(6)-ubiquitinyl-[acceptor protein]-L-lysine.
- E3 ubiquitin-protein ligase RNF144B (EC 2.3.2.31), 3 proteins: [E2 ubiquitin-conjugating enzyme]-S-ubiquitinyl-L-cysteine + [acceptor protein]-L-lysine = [E2 ubiquitin-conjugating enzyme]-L-cysteine + [acceptor protein]-N(6)-ubiquitinyl-L-lysine.
- E3 ubiquitin-protein ligase RNF149 (EC 2.3.2.27), 3 proteins: S-ubiquitinyl-[E2 ubiquitin-conjugating enzyme]-L-cysteine + [acceptor protein]-L-lysine = [E2 ubiquitin-conjugating enzyme]-L-cysteine + N(6)-ubiquitinyl-[acceptor protein]-L-lysine.
- E3 ubiquitin-protein ligase RNF167 (EC 2.3.2.27), 3 proteins: S-ubiquitinyl-[E2 ubiquitin-conjugating enzyme]-L-cysteine + [acceptor protein]-L-lysine = [E2 ubiquitin-conjugating enzyme]-L-cysteine + N(6)-ubiquitinyl-[acceptor protein]-L-lysine.
- E3 ubiquitin-protein ligase RNF180 (EC 2.3.2.27), 3 proteins: S-ubiquitinyl-[E2 ubiquitin-conjugating enzyme]-L-cysteine + [acceptor protein]-L-lysine = [E2 ubiquitin-conjugating enzyme]-L-cysteine + N(6)-ubiquitinyl-[acceptor protein]-L-lysine.
- E3 ubiquitin-protein ligase RNF183 (EC 2.3.2.27), 3 proteins: S-ubiquitinyl-[E2 ubiquitin-conjugating enzyme]-L-cysteine + [acceptor protein]-L-lysine = [E2 ubiquitin-conjugating enzyme]-L-cysteine + N(6)-ubiquitinyl-[acceptor protein]-L-lysine.
- E3 ubiquitin-protein ligase RNF186 (EC 2.3.2.27), 3 proteins: S-ubiquitinyl-[E2 ubiquitin-conjugating enzyme]-L-cysteine + [acceptor protein]-L-lysine = [E2 ubiquitin-conjugating enzyme]-L-cysteine + N(6)-ubiquitinyl-[acceptor protein]-L-lysine.
- E3 ubiquitin-protein ligase RNF187 (EC 2.3.2.27), 3 proteins: S-ubiquitinyl-[E2 ubiquitin-conjugating enzyme]-L-cysteine + [acceptor protein]-L-lysine = [E2 ubiquitin-conjugating enzyme]-L-cysteine + N(6)-ubiquitinyl-[acceptor protein]-L-lysine.
- E3 ubiquitin-protein ligase RNF19A (EC 2.3.2.31), 3 proteins: [E2 ubiquitin-conjugating enzyme]-S-ubiquitinyl-L-cysteine + [acceptor protein]-L-lysine = [E2 ubiquitin-conjugating enzyme]-L-cysteine + [acceptor protein]-N(6)-ubiquitinyl-L-lysine.
- E3 ubiquitin-protein ligase RNF212B (EC 2.3.2.27), 3 proteins: S-ubiquitinyl-[E2 ubiquitin-conjugating enzyme]-L-cysteine + [acceptor protein]-L-lysine = [E2 ubiquitin-conjugating enzyme]-L-cysteine + N(6)-ubiquitinyl-[acceptor protein]-L-lysine.
- E3 ubiquitin-protein ligase RNF217 (EC 2.3.2.31), 3 proteins: [E2 ubiquitin-conjugating enzyme]-S-ubiquitinyl-L-cysteine + [acceptor protein]-L-lysine = [E2 ubiquitin-conjugating enzyme]-L-cysteine + [acceptor protein]-N(6)-ubiquitinyl-L-lysine.
- E3 ubiquitin-protein ligase RNF220 (EC 2.3.2.27), 3 proteins: S-ubiquitinyl-[E2 ubiquitin-conjugating enzyme]-L-cysteine + [acceptor protein]-L-lysine = [E2 ubiquitin-conjugating enzyme]-L-cysteine + N(6)-ubiquitinyl-[acceptor protein]-L-lysine.
- E3 ubiquitin-protein ligase RNF4 (EC 2.3.2.27), 3 proteins: S-ubiquitinyl-[E2 ubiquitin-conjugating enzyme]-L-cysteine + [acceptor protein]-L-lysine = [E2 ubiquitin-conjugating enzyme]-L-cysteine + N(6)-ubiquitinyl-[acceptor protein]-L-lysine.
- E3 ubiquitin-protein ligase RNF43 (EC 2.3.2.27), 3 proteins: S-ubiquitinyl-[E2 ubiquitin-conjugating enzyme]-L-cysteine + [acceptor protein]-L-lysine = [E2 ubiquitin-conjugating enzyme]-L-cysteine + N(6)-ubiquitinyl-[acceptor protein]-L-lysine.
- E3 ubiquitin-protein ligase RNF5 (EC 2.3.2.27), 3 proteins: S-ubiquitinyl-[E2 ubiquitin-conjugating enzyme]-L-cysteine + [acceptor protein]-L-lysine = [E2 ubiquitin-conjugating enzyme]-L-cysteine + N(6)-ubiquitinyl-[acceptor protein]-L-lysine.
- E3 ubiquitin-protein ligase SH3RF2 (EC 2.3.2.27), 3 proteins: S-ubiquitinyl-[E2 ubiquitin-conjugating enzyme]-L-cysteine + [acceptor protein]-L-lysine = [E2 ubiquitin-conjugating enzyme]-L-cysteine + N(6)-ubiquitinyl-[acceptor protein]-L-lysine.
- E3 ubiquitin-protein ligase SIAH2 (EC 2.3.2.27), 3 proteins: S-ubiquitinyl-[E2 ubiquitin-conjugating enzyme]-L-cysteine + [acceptor protein]-L-lysine = [E2 ubiquitin-conjugating enzyme]-L-cysteine + N(6)-ubiquitinyl-[acceptor protein]-L-lysine.
- E3 ubiquitin-protein ligase SMURF1 (EC 2.3.2.26), 3 proteins: S-ubiquitinyl-[E2 ubiquitin-conjugating enzyme]-L-cysteine + [acceptor protein]-L-lysine = [E2 ubiquitin-conjugating enzyme]-L-cysteine + N(6)-ubiquitinyl-[acceptor protein]-L-lysine.
- Suppressor of cytokine signaling 1, 3 proteins
- Suppressor of cytokine signaling 5, 3 proteins
- Suppressor of cytokine signaling 6, 3 proteins
- Speckle-type POZ protein-like, 3 proteins
- SPRY domain-containing SOCS box protein 1, 3 proteins
- SPRY domain-containing SOCS box protein 2, 3 proteins
- E3 ubiquitin-protein ligase TRAIP (EC 2.3.2.27), 3 proteins: S-ubiquitinyl-[E2 ubiquitin-conjugating enzyme]-L-cysteine + [acceptor protein]-L-lysine = [E2 ubiquitin-conjugating enzyme]-L-cysteine + N(6)-ubiquitinyl-[acceptor protein]-L-lysine.
- E3 ubiquitin-protein ligase TRIM21 (EC 2.3.2.27), 3 proteins: S-ubiquitinyl-[E2 ubiquitin-conjugating enzyme]-L-cysteine + [acceptor protein]-L-lysine = [E2 ubiquitin-conjugating enzyme]-L-cysteine + N(6)-ubiquitinyl-[acceptor protein]-L-lysine.
- E3 ubiquitin-protein ligase TRIM23 (EC 2.3.2.27), 3 proteins: S-ubiquitinyl-[E2 ubiquitin-conjugating enzyme]-L-cysteine + [acceptor protein]-L-lysine = [E2 ubiquitin-conjugating enzyme]-L-cysteine + N(6)-ubiquitinyl-[acceptor protein]-L-lysine.
- E3 ubiquitin-protein ligase TRIM56 (EC 2.3.2.27), 3 proteins: S-ubiquitinyl-[E2 ubiquitin-conjugating enzyme]-L-cysteine + [acceptor protein]-L-lysine = [E2 ubiquitin-conjugating enzyme]-L-cysteine + N(6)-ubiquitinyl-[acceptor protein]-L-lysine.
- E3 ubiquitin-protein ligase TRIM63 (EC 2.3.2.27), 3 proteins: S-ubiquitinyl-[E2 ubiquitin-conjugating enzyme]-L-cysteine + [acceptor protein]-L-lysine = [E2 ubiquitin-conjugating enzyme]-L-cysteine + N(6)-ubiquitinyl-[acceptor protein]-L-lysine.
- E3 ubiquitin-protein ligase TRIM69 (EC 2.3.2.27), 3 proteins: S-ubiquitinyl-[E2 ubiquitin-conjugating enzyme]-L-cysteine + [acceptor protein]-L-lysine = [E2 ubiquitin-conjugating enzyme]-L-cysteine + N(6)-ubiquitinyl-[acceptor protein]-L-lysine.
- E3 ubiquitin-protein ligase TTC3 (EC 2.3.2.27), 3 proteins: S-ubiquitinyl-[E2 ubiquitin-conjugating enzyme]-L-cysteine + [acceptor protein]-L-lysine = [E2 ubiquitin-conjugating enzyme]-L-cysteine + N(6)-ubiquitinyl-[acceptor protein]-L-lysine.
- Ubiquitin-conjugating enzyme E2 E3 (EC 2.3.2.23), 3 proteins: S-ubiquitinyl-[E1 ubiquitin-activating enzyme]-L-cysteine + [E2 ubiquitin-conjugating enzyme]-L-cysteine = [E1 ubiquitin-activating enzyme]-L-cysteine + S-ubiquitinyl-[E2 ubiquitin-conjugating enzyme]-L-cysteine.
- Ubiquitin-conjugating enzyme E2 H (EC 2.3.2.23, 2.3.2.24), 3 proteins: S-ubiquitinyl-[E1 ubiquitin-activating enzyme]-L-cysteine + [E2 ubiquitin-conjugating enzyme]-L-cysteine = [E1 ubiquitin-activating enzyme]-L-cysteine + S-ubiquitinyl-[E2 ubiquitin-conjugating enzyme]-L-cysteine.; S-ubiquitinyl-[E1 ubiquitin-activating enzyme]-L-cysteine + [acceptor protein]-L-lysine = [E1 ubiquitin-activating enzyme]-L-cysteine + N(6)-monoubiquitinyl-[acceptor protein]-L-lysine.
- Ubiquitin-conjugating enzyme E2 K (EC 2.3.2.23), 3 proteins: S-ubiquitinyl-[E1 ubiquitin-activating enzyme]-L-cysteine + [E2 ubiquitin-conjugating enzyme]-L-cysteine = [E1 ubiquitin-activating enzyme]-L-cysteine + S-ubiquitinyl-[E2 ubiquitin-conjugating enzyme]-L-cysteine.
- Ubiquitin-conjugating enzyme E2 R2 (EC 2.3.2.23), 3 proteins: S-ubiquitinyl-[E1 ubiquitin-activating enzyme]-L-cysteine + [E2 ubiquitin-conjugating enzyme]-L-cysteine = [E1 ubiquitin-activating enzyme]-L-cysteine + S-ubiquitinyl-[E2 ubiquitin-conjugating enzyme]-L-cysteine.
- Ubiquitin-protein ligase E3B (EC 2.3.2.26), 3 proteins: S-ubiquitinyl-[E2 ubiquitin-conjugating enzyme]-L-cysteine + [acceptor protein]-L-lysine = [E2 ubiquitin-conjugating enzyme]-L-cysteine + N(6)-ubiquitinyl-[acceptor protein]-L-lysine.
- E3 ubiquitin-protein ligase UBR2 (EC 2.3.2.27), 3 proteins: S-ubiquitinyl-[E2 ubiquitin-conjugating enzyme]-L-cysteine + [acceptor protein]-L-lysine = [E2 ubiquitin-conjugating enzyme]-L-cysteine + N(6)-ubiquitinyl-[acceptor protein]-L-lysine.
- E3 ubiquitin-protein ligase UBR4 (EC 2.3.2.27), 3 proteins: S-ubiquitinyl-[E2 ubiquitin-conjugating enzyme]-L-cysteine + [acceptor protein]-L-lysine = [E2 ubiquitin-conjugating enzyme]-L-cysteine + N(6)-ubiquitinyl-[acceptor protein]-L-lysine.
- E3 ubiquitin-protein ligase UBR5 (EC 2.3.2.26), 3 proteins: S-ubiquitinyl-[E2 ubiquitin-conjugating enzyme]-L-cysteine + [acceptor protein]-L-lysine = [E2 ubiquitin-conjugating enzyme]-L-cysteine + N(6)-ubiquitinyl-[acceptor protein]-L-lysine.
- WD repeat and SOCS box-containing protein 2, 3 proteins
- E3 ubiquitin-protein ligase ZNRF4 (EC 2.3.2.27), 3 proteins: S-ubiquitinyl-[E2 ubiquitin-conjugating enzyme]-L-cysteine + [acceptor protein]-L-lysine = [E2 ubiquitin-conjugating enzyme]-L-cysteine + N(6)-ubiquitinyl-[acceptor protein]-L-lysine.
- Zinc finger SWIM domain-containing protein 8, 3 proteins
- F-box/LRR-repeat protein 21, 3 proteins
- E3 ubiquitin ligase Rnf121 (EC 2.3.2.27), 3 proteins: S-ubiquitinyl-[E2 ubiquitin-conjugating enzyme]-L-cysteine + [acceptor protein]-L-lysine = [E2 ubiquitin-conjugating enzyme]-L-cysteine + N(6)-ubiquitinyl-[acceptor protein]-L-lysine.
- E3 ubiquitin-protein ligase RSP5 (EC 2.3.2.26), 3 proteins: S-ubiquitinyl-[E2 ubiquitin-conjugating enzyme]-L-cysteine + [acceptor protein]-L-lysine = [E2 ubiquitin-conjugating enzyme]-L-cysteine + N(6)-ubiquitinyl-[acceptor protein]-L-lysine.
- Ubiquitin-conjugating enzyme E2-18 kDa (EC 2.3.2.23), 3 proteins: S-ubiquitinyl-[E1 ubiquitin-activating enzyme]-L-cysteine + [E2 ubiquitin-conjugating enzyme]-L-cysteine = [E1 ubiquitin-activating enzyme]-L-cysteine + S-ubiquitinyl-[E2 ubiquitin-conjugating enzyme]-L-cysteine.
- Ubiquitin-conjugating enzyme E2-16 kDa (EC 2.3.2.23), 3 proteins: S-ubiquitinyl-[E1 ubiquitin-activating enzyme]-L-cysteine + [E2 ubiquitin-conjugating enzyme]-L-cysteine = [E1 ubiquitin-activating enzyme]-L-cysteine + S-ubiquitinyl-[E2 ubiquitin-conjugating enzyme]-L-cysteine.
- E3 ubiquitin-protein ligase bre1 (EC 2.3.2.27), 3 proteins: S-ubiquitinyl-[E2 ubiquitin-conjugating enzyme]-L-cysteine + [acceptor protein]-L-lysine = [E2 ubiquitin-conjugating enzyme]-L-cysteine + N(6)-ubiquitinyl-[acceptor protein]-L-lysine.
- DNA-dependent ATPase/E3 ubiquitin-protein ligase rad5 (EC 2.3.2.27, 3.6.4.-), 3 proteins: S-ubiquitinyl-[E2 ubiquitin-conjugating enzyme]-L-cysteine + [acceptor protein]-L-lysine = [E2 ubiquitin-conjugating enzyme]-L-cysteine + N(6)-ubiquitinyl-[acceptor protein]-L-lysine.; ATP + H2O = ADP + phosphate + H(+)
- Ubiquitin-conjugating enzyme E2-17 kDa (EC 2.3.2.23), 3 proteins: S-ubiquitinyl-[E1 ubiquitin-activating enzyme]-L-cysteine + [E2 ubiquitin-conjugating enzyme]-L-cysteine = [E1 ubiquitin-activating enzyme]-L-cysteine + S-ubiquitinyl-[E2 ubiquitin-conjugating enzyme]-L-cysteine.
- Anaphase-promoting complex subunit 6, 2 proteins
- Anaphase-promoting complex subunit 8, 2 proteins
- SKP1-like protein 20, 2 proteins
- SKP1-like protein 5, 2 proteins
- DDB1- and CUL4-associated factor homolog 1, 2 proteins
- F-box protein GID2, 2 proteins
- E3 ubiquitin-protein ligase CCNB1IP1 homolog (EC 2.3.2.27), 2 proteins: S-ubiquitinyl-[E2 ubiquitin-conjugating enzyme]-L-cysteine + [acceptor protein]-L-lysine = [E2 ubiquitin-conjugating enzyme]-L-cysteine + N(6)-ubiquitinyl-[acceptor protein]-L-lysine.
- U-box domain-containing protein 12 (EC 2.3.2.27), 2 proteins: S-ubiquitinyl-[E2 ubiquitin-conjugating enzyme]-L-cysteine + [acceptor protein]-L-lysine = [E2 ubiquitin-conjugating enzyme]-L-cysteine + N(6)-ubiquitinyl-[acceptor protein]-L-lysine.
- U-box domain-containing protein 4 (EC 2.3.2.27), 2 proteins: S-ubiquitinyl-[E2 ubiquitin-conjugating enzyme]-L-cysteine + [acceptor protein]-L-lysine = [E2 ubiquitin-conjugating enzyme]-L-cysteine + N(6)-ubiquitinyl-[acceptor protein]-L-lysine.
- U-box domain-containing protein 57 (EC 2.3.2.27), 2 proteins: S-ubiquitinyl-[E2 ubiquitin-conjugating enzyme]-L-cysteine + [acceptor protein]-L-lysine = [E2 ubiquitin-conjugating enzyme]-L-cysteine + N(6)-ubiquitinyl-[acceptor protein]-L-lysine.
- Ubiquitin-activating enzyme E1 2 (EC 6.2.1.45), 2 proteins: ATP + ubiquitin + [E1 ubiquitin-activating enzyme]-L-cysteine = AMP + diphosphate + S-ubiquitinyl-[E1 ubiquitin-activating enzyme]-L-cysteine.
- Ubiquitin-conjugating enzyme E2 14 (EC 2.3.2.23), 2 proteins: S-ubiquitinyl-[E1 ubiquitin-activating enzyme]-L-cysteine + [E2 ubiquitin-conjugating enzyme]-L-cysteine = [E1 ubiquitin-activating enzyme]-L-cysteine + S-ubiquitinyl-[E2 ubiquitin-conjugating enzyme]-L-cysteine.
- Ubiquitin-conjugating enzyme E2 8 (EC 2.3.2.23), 2 proteins: S-ubiquitinyl-[E1 ubiquitin-activating enzyme]-L-cysteine + [E2 ubiquitin-conjugating enzyme]-L-cysteine = [E1 ubiquitin-activating enzyme]-L-cysteine + S-ubiquitinyl-[E2 ubiquitin-conjugating enzyme]-L-cysteine.
- Protein ABERRANT PANICLE ORGANIZATION 1, 2 proteins
- E3 ubiquitin-protein ligase GW2 (EC 2.3.2.27), 2 proteins: S-ubiquitinyl-[E2 ubiquitin-conjugating enzyme]-L-cysteine + [acceptor protein]-L-lysine = [E2 ubiquitin-conjugating enzyme]-L-cysteine + N(6)-ubiquitinyl-[acceptor protein]-L-lysine.
- Ring-type E3 ubiquitin ligase 454 (EC 2.3.2.31), 2 proteins: [E2 ubiquitin-conjugating enzyme]-S-ubiquitinyl-L-cysteine + [acceptor protein]-L-lysine = [E2 ubiquitin-conjugating enzyme]-L-cysteine + [acceptor protein]-N(6)-ubiquitinyl-L-lysine.
- E3 ubiquitin-protein ligase mib1 (EC 2.3.2.27), 2 proteins: S-ubiquitinyl-[E2 ubiquitin-conjugating enzyme]-L-cysteine + [acceptor protein]-L-lysine = [E2 ubiquitin-conjugating enzyme]-L-cysteine + N(6)-ubiquitinyl-[acceptor protein]-L-lysine.
- Activating molecule in BECN1-regulated autophagy protein 1, 2 proteins
- Ankyrin repeat domain-containing protein 9, 2 proteins
- Apoptosis-resistant E3 ubiquitin protein ligase 1 (EC 2.3.2.26), 2 proteins: S-ubiquitinyl-[E2 ubiquitin-conjugating enzyme]-L-cysteine + [acceptor protein]-L-lysine = [E2 ubiquitin-conjugating enzyme]-L-cysteine + N(6)-ubiquitinyl-[acceptor protein]-L-lysine.
- E3 ubiquitin-protein ligase ARIH2 (EC 2.3.2.31), 2 proteins: [E2 ubiquitin-conjugating enzyme]-S-ubiquitinyl-L-cysteine + [acceptor protein]-L-lysine = [E2 ubiquitin-conjugating enzyme]-L-cysteine + [acceptor protein]-N(6)-ubiquitinyl-L-lysine.
- Ankyrin repeat and SOCS box protein 1, 2 proteins
- Ankyrin repeat and SOCS box protein 10, 2 proteins
- Ankyrin repeat and SOCS box protein 12, 2 proteins
- Ankyrin repeat and SOCS box protein 13, 2 proteins
- Ankyrin repeat and SOCS box protein 16, 2 proteins
- Ankyrin repeat and SOCS box protein 18, 2 proteins
- Ankyrin repeat and SOCS box protein 4, 2 proteins
- Ankyrin repeat and SOCS box protein 9, 2 proteins
- Attractin-like protein 1, 2 proteins
- BRCA1-associated protein (EC 2.3.2.27), 2 proteins: S-ubiquitinyl-[E2 ubiquitin-conjugating enzyme]-L-cysteine + [acceptor protein]-L-lysine = [E2 ubiquitin-conjugating enzyme]-L-cysteine + N(6)-ubiquitinyl-[acceptor protein]-L-lysine.
- F-box/WD repeat-containing protein 1A, 2 proteins
- E3 ubiquitin-protein ligase CBLL2 (EC 2.3.2.27), 2 proteins: S-ubiquitinyl-[E2 ubiquitin-conjugating enzyme]-L-cysteine + [acceptor protein]-L-lysine = [E2 ubiquitin-conjugating enzyme]-L-cysteine + N(6)-ubiquitinyl-[acceptor protein]-L-lysine.
- E3 ubiquitin-protein ligase CCNB1IP1 (EC 2.3.2.27), 2 proteins: S-ubiquitinyl-[E2 ubiquitin-conjugating enzyme]-L-cysteine + [acceptor protein]-L-lysine = [E2 ubiquitin-conjugating enzyme]-L-cysteine + N(6)-ubiquitinyl-[acceptor protein]-L-lysine.
- Ubiquitin-conjugating enzyme E2 R1 (EC 2.3.2.23, 2.3.2.24), 2 proteins: S-ubiquitinyl-[E1 ubiquitin-activating enzyme]-L-cysteine + [E2 ubiquitin-conjugating enzyme]-L-cysteine = [E1 ubiquitin-activating enzyme]-L-cysteine + S-ubiquitinyl-[E2 ubiquitin-conjugating enzyme]-L-cysteine.; S-ubiquitinyl-[E1 ubiquitin-activating enzyme]-L-cysteine + [acceptor protein]-L-lysine = [E1 ubiquitin-activating enzyme]-L-cysteine + N(6)-monoubiquitinyl-[acceptor protein]-L-lysine.
- CCR4-NOT transcription complex subunit 4 (EC 2.3.2.27), 2 proteins: S-ubiquitinyl-[E2 ubiquitin-conjugating enzyme]-L-cysteine + [acceptor protein]-L-lysine = [E2 ubiquitin-conjugating enzyme]-L-cysteine + N(6)-ubiquitinyl-[acceptor protein]-L-lysine.
- Cullin-4A, 2 proteins
- Cullin-4B, 2 proteins
- Cullin-9, 2 proteins
- DDB1- and CUL4-associated factor 1 (EC 2.7.11.1), 2 proteins: L-seryl-[protein] + ATP = O-phospho-L-seryl-[protein] + ADP + H(+); L-threonyl-[protein] + ATP = O-phospho-L-threonyl-[protein] + ADP + H(+)
- DDB1- and CUL4-associated factor 16, 2 proteins
- DDB1- and CUL4-associated factor 4, 2 proteins
- DDB1- and CUL4-associated factor 5, 2 proteins
- DDB1- and CUL4-associated factor 7, 2 proteins
- E3 ubiquitin-protein ligase DCST1 (EC 2.3.2.27), 2 proteins: S-ubiquitinyl-[E2 ubiquitin-conjugating enzyme]-L-cysteine + [acceptor protein]-L-lysine = [E2 ubiquitin-conjugating enzyme]-L-cysteine + N(6)-ubiquitinyl-[acceptor protein]-L-lysine.
- Probable E3 ubiquitin-protein ligase DTX2 (EC 2.3.2.27), 2 proteins: S-ubiquitinyl-[E2 ubiquitin-conjugating enzyme]-L-cysteine + [acceptor protein]-L-lysine = [E2 ubiquitin-conjugating enzyme]-L-cysteine + N(6)-ubiquitinyl-[acceptor protein]-L-lysine.
- E3 ubiquitin-protein ligase DTX3L (EC 2.3.2.27), 2 proteins: S-ubiquitinyl-[E2 ubiquitin-conjugating enzyme]-L-cysteine + [acceptor protein]-L-lysine = [E2 ubiquitin-conjugating enzyme]-L-cysteine + N(6)-ubiquitinyl-[acceptor protein]-L-lysine.
- E3 ubiquitin-protein ligase DTX4 (EC 2.3.2.27), 2 proteins: S-ubiquitinyl-[E2 ubiquitin-conjugating enzyme]-L-cysteine + [acceptor protein]-L-lysine = [E2 ubiquitin-conjugating enzyme]-L-cysteine + N(6)-ubiquitinyl-[acceptor protein]-L-lysine.
- E3 ubiquitin-protein ligase DZIP3 (EC 2.3.2.27), 2 proteins: S-ubiquitinyl-[E2 ubiquitin-conjugating enzyme]-L-cysteine + [acceptor protein]-L-lysine = [E2 ubiquitin-conjugating enzyme]-L-cysteine + N(6)-ubiquitinyl-[acceptor protein]-L-lysine.
- E3 ubiquitin-protein ligase FANCL (EC 2.3.2.27), 2 proteins: S-ubiquitinyl-[E2 ubiquitin-conjugating enzyme]-L-cysteine + [acceptor protein]-L-lysine = [E2 ubiquitin-conjugating enzyme]-L-cysteine + N(6)-ubiquitinyl-[acceptor protein]-L-lysine.
- F-box/LRR-repeat protein 3, 2 proteins
- F-box only protein 10, 2 proteins
- F-box only protein 33, 2 proteins
- F-box only protein 38, 2 proteins
- F-box/WD repeat-containing protein 11, 2 proteins
- Fizzy-related protein homolog, 2 proteins
- Gigaxonin, 2 proteins
- Germ cell-less protein-like 2, 2 proteins
- Protein deacetylase HDAC6 (EC 3.5.1.-, 2.3.2.-), 2 proteins: N(6)-acetyl-L-lysyl-[protein] + H2O = L-lysyl-[protein] + acetate; N(6)-acetyl-L-lysyl-[alpha-tubulin] + H2O = L-lysyl-[alpha-tubulin] + acetate
- E3 ubiquitin-protein ligase HECTD1 (EC 2.3.2.26), 2 proteins: S-ubiquitinyl-[E2 ubiquitin-conjugating enzyme]-L-cysteine + [acceptor protein]-L-lysine = [E2 ubiquitin-conjugating enzyme]-L-cysteine + N(6)-ubiquitinyl-[acceptor protein]-L-lysine.
- E3 ubiquitin-protein ligase HECTD3 (EC 2.3.2.26), 2 proteins: S-ubiquitinyl-[E2 ubiquitin-conjugating enzyme]-L-cysteine + [acceptor protein]-L-lysine = [E2 ubiquitin-conjugating enzyme]-L-cysteine + N(6)-ubiquitinyl-[acceptor protein]-L-lysine.
- E3 ubiquitin-protein ligase HECW1 (EC 2.3.2.26), 2 proteins: S-ubiquitinyl-[E2 ubiquitin-conjugating enzyme]-L-cysteine + [acceptor protein]-L-lysine = [E2 ubiquitin-conjugating enzyme]-L-cysteine + N(6)-ubiquitinyl-[acceptor protein]-L-lysine.
- E3 ubiquitin-protein ligase HECW2 (EC 2.3.2.26), 2 proteins: S-ubiquitinyl-[E2 ubiquitin-conjugating enzyme]-L-cysteine + [acceptor protein]-L-lysine = [E2 ubiquitin-conjugating enzyme]-L-cysteine + N(6)-ubiquitinyl-[acceptor protein]-L-lysine.
- E3 ubiquitin-protein ligase HERC2 (EC 2.3.2.26), 2 proteins: S-ubiquitinyl-[E2 ubiquitin-conjugating enzyme]-L-cysteine + [acceptor protein]-L-lysine = [E2 ubiquitin-conjugating enzyme]-L-cysteine + N(6)-ubiquitinyl-[acceptor protein]-L-lysine.
- E3 ubiquitin-protein ligase Jade-2 (EC 2.3.2.27), 2 proteins: S-ubiquitinyl-[E2 ubiquitin-conjugating enzyme]-L-cysteine + [acceptor protein]-L-lysine = [E2 ubiquitin-conjugating enzyme]-L-cysteine + N(6)-ubiquitinyl-[acceptor protein]-L-lysine.
- Kelch repeat and BTB domain-containing protein 13, 2 proteins
- BTB/POZ domain-containing protein KCTD21, 2 proteins
- BTB/POZ domain-containing protein KCTD9, 2 proteins
- Kelch domain-containing protein 1, 2 proteins
- Kelch-like protein 18, 2 proteins
- Kelch-like protein 42, 2 proteins
- E3 ubiquitin-protein ligase LNX (EC 2.3.2.27), 2 proteins: S-ubiquitinyl-[E2 ubiquitin-conjugating enzyme]-L-cysteine + [acceptor protein]-L-lysine = [E2 ubiquitin-conjugating enzyme]-L-cysteine + N(6)-ubiquitinyl-[acceptor protein]-L-lysine.
- Leucine-rich repeat protein 1, 2 proteins
- E3 ubiquitin-protein ligase LRSAM1 (EC 2.3.2.27), 2 proteins: S-ubiquitinyl-[E2 ubiquitin-conjugating enzyme]-L-cysteine + [acceptor protein]-L-lysine = [E2 ubiquitin-conjugating enzyme]-L-cysteine + N(6)-ubiquitinyl-[acceptor protein]-L-lysine.
- E3 ubiquitin-protein ligase MARCHF1 (EC 2.3.2.27), 2 proteins: S-ubiquitinyl-[E2 ubiquitin-conjugating enzyme]-L-cysteine + [acceptor protein]-L-lysine = [E2 ubiquitin-conjugating enzyme]-L-cysteine + N(6)-ubiquitinyl-[acceptor protein]-L-lysine.
- Probable E3 ubiquitin-protein ligase MARCHF10 (EC 2.3.2.27), 2 proteins: S-ubiquitinyl-[E2 ubiquitin-conjugating enzyme]-L-cysteine + [acceptor protein]-L-lysine = [E2 ubiquitin-conjugating enzyme]-L-cysteine + N(6)-ubiquitinyl-[acceptor protein]-L-lysine.
- E3 ubiquitin-protein ligase MARCHF9 (EC 2.3.2.27), 2 proteins: S-ubiquitinyl-[E2 ubiquitin-conjugating enzyme]-L-cysteine + [acceptor protein]-L-lysine = [E2 ubiquitin-conjugating enzyme]-L-cysteine + N(6)-ubiquitinyl-[acceptor protein]-L-lysine.
